methylerythritol phosphate pathway I

Source: MetaCyc pathway diagram

Processes:
1. pyruvate + D-glyceraldehyde 3-phosphate + H+ => 1-deoxy-D-xylulose 5-phosphate + CO2
   catalysed by: Dxs; Dxs (needs or is activated by thiamine diphosphate) (inhibited by methyl-acetylphosphonate, fluoropyruvate); 1-deoxy-D-xylulose 5-phosphate synthase
2. 1-deoxy-D-xylulose 5-phosphate + NADPH + H+ <=> MEP + NADP+
   catalysed by: 1-deoxy-D-xylulose 5-phosphate reductoisomerase, apicoplast (needs or is activated by Mg2+ [plastid], Mn2+ [plastid]) (inhibited by fosmidomycin [plastid], FR-900098 [plastid]); 1-deoxy-D-xylulose 5-phosphate reductoisomerase [chloroplast] (inhibited by fosmidomycin [chloroplast]); Dxr (needs or is activated by NADPH, Mn2+) (inhibited by fosmidomycin); BAB2_0264; 1-deoxy-D-xylulose 5-phosphate reductoisomerase
3. CTP + H+ + MEP => 4-(cytidine 5'-diphospho)-2-C-methyl-D-erythritol + diphosphate
   catalysed by: IspD; 4-diphosphocytidyl-2C-methyl-D-erythritol synthase (needs or is activated by Mn2+, Ni2+, Ca2+, Co2+, Mg2+)
4. 4-(cytidine 5'-diphospho)-2-C-methyl-D-erythritol + ATP => H+ + ADP + 2-phospho-4-(cytidine 5'-diphospho)-2-C-methyl-D-erythritol
   catalysed by: 4-diphosphocytidyl-2-C-methyl-D-erythritol kinase (needs or is activated by Mg2+); IspE
5. 2-phospho-4-(cytidine 5'-diphospho)-2-C-methyl-D-erythritol => 2-C-methyl-D-erythritol-2,4-cyclodiphosphate + CMP
   catalysed by: IspF; 2C-methyl-D-erythritol 2,4-cyclodiphosphate synthase
6. 2-C-methyl-D-erythritol-2,4-cyclodiphosphate + a reduced flavodoxin => H+ + H2O + (E)-4-hydroxy-3-methylbut-2-en-1-yl diphosphate + an oxidized flavodoxin
7. (E)-4-hydroxy-3-methylbut-2-en-1-yl diphosphate + 2 H+ + 2 a reduced ferredoxin [iron-sulfur] cluster => IPP + H2O + 2 an oxidized ferredoxin [iron-sulfur] cluster
   catalysed by: IspH; 1-hydroxy-2-methyl-2-(E)-butenyl 4-diphosphate reductase [plastid stroma]
8. IPP <=> DMAPP
   catalysed by: isopentenyl-diphosphate delta-isomerase 2 [peroxisome]; isopentenyl diphosphate isomerase; Idi1 [cytoplasm]; Fni; isopentenyl pyrophosphate isomerase [chromoplast]; isopentenyl-diphosphate delta-isomerase 1 [peroxisome] (needs or is activated by Mg2+ [peroxisome]); Idi (needs or is activated by Mg2+, Zn2+) (inhibited by bromohydrin of isopentenyl pyrophosphate, iodoacetamide)
9. 2 H+ + 2 a reduced ferredoxin [iron-sulfur] cluster + (E)-4-hydroxy-3-methylbut-2-en-1-yl diphosphate => H2O + DMAPP + 2 an oxidized ferredoxin [iron-sulfur] cluster
   catalysed by: 1-hydroxy-2-methyl-2-(E)-butenyl 4-diphosphate reductase [plastid stroma]; IspH (needs or is activated by pamidronate, FAD, Co2+) (inhibited by EDTA)

Identifier: NONMEVIPP-PWY
